Pathway figure: Shifting the Focus of Signaling Abnormalities in Colon Cancer
Paper: Shifting the Focus of Signaling Abnormalities in Colon Cancer. Markus A. Brown, et al. Cancers (Basel). 2022 Feb;14(3):784. PMC8834070, F2
Text mining of the figure suggests these Homo sapiens genes: EGF, EGFR, GRB2
Text mining of the figure suggests these Mus musculus genes: ras, Egf, Egfr, Grb2

Caption: The RAS-MAPK Signaling Pathway. In the RAS ON state (left), EGF binds to EGFR with 2:2 stoichiometry at the plasma membrane. EGF binding results in dimerization of the receptors, and their autophosphorylation. GRB2 binds to the phosphorylated tyrosine on EGFR via its SH2 domain, and subsequently recruits the rasGEF, SOS. SOS catalyzes the exchange of GDP for GTP on RAS, activating it. Activated RAS then activates RAF, which phosphorylates MEK, which, in turn, phosphorylates ERK. Phosphorylated ERK travels to the nucleus, though some remains in the cytoplasm, resulting in the phosphorylation of cytoplasmic and nuclear targets. ERK phosphorylates the transcription factor ELK, which allows it to form a ternary complex with serum response factor (SRF) at serum response elements (SREs). The complex then drives the expression of growth factor response genes, such as FOS, a component of the AP-1 transcription factor. In the RAS OFF state (center), no EGF or EGF-like ligand is present and EGFR remains unbound, its dimerization inhibited by its conformation. GTP bound to RAS is hydrolyzed to GDP by rasGAP, inactivating it. RAS which is bound to GDP, remains so. GRB2 and SOS remain unbound to EGFR, and RAF is inactive. MEK and ERK remain unphosphorylated, with some ERK remaining in the nucleus. ELK is unphosphorylated and is unable to form a ternary complex with SRF at the SRE. In Colon Cancer (right), K-RAS is mutated, at codon 12, which renders it refractory to GTP–GDP exchange by rasGAP, and rasGAP is, therefore, in grey. The actions of the upstream components EGFR, GRB2, and SOS are also in grey as their purpose, promoting the GTP bound state of RAS, has been achieved. RAF–MEK–ERK is active, inducing the activity of ELK and others.
